MNXR118031: protodeoxyviolaceinate monooxygenase

Reaction: NAD(P) + protoviolaceinate + H2O = NAD(P)H + O2 + protodeoxyviolaceinate
Not balanced or not checked.
Compounds:
- NAD(P) (MNXM137; metacycM:NAD-P-OR-NOP), C21H25N7O14P2*, charge -1, SMILES [*]O[C@@H]1[C@H](O)[C@@H](COP(=O)([O-])OP(=O)([O-])OC[C@H]2O[C@@H]([N+]3=CC=CC(C(N)=O)=C3)[C@H](O)[C@@H]2O)O[C@H]1N1C=NC2=C(N)N=CN=C21
- protoviolaceinate (MNXM97338; chebi:90898), C21H14N3O3, charge -1, SMILES O=C([O-])C1=C(C2=CNC3=C2C=CC=C3)C=C(C2=CNC3=C2C=C(O)C=C3)N1
- H2O (WATER; mnx:WATER), H2O, charge 0, SMILES [H]O[H]
- NAD(P)H (MNXM162231; metacycM:NADH-P-OR-NOP), C21H26N7O14P2*, charge -2, SMILES [*]O[C@@H]1[C@H](O)[C@@H](COP(=O)([O-])OP(=O)([O-])OC[C@H]2O[C@@H](N3C=CCC(C(N)=O)=C3)[C@H](O)[C@@H]2O)O[C@H]1N1C=NC2=C1N=CN=C2N
- O2 (MNXM735438; chebi:15379), O2, charge 0, SMILES O=O
- protodeoxyviolaceinate (MNXM97268; chebi:90907), C21H14N3O2, charge -1, SMILES O=C([O-])C1=C(C2=CNC3=C2C=CC=C3)C=C(C2=CNC3=C2C=CC=C3)N1
EC numbers: 1.14.13.217 (protodeoxyviolaceinate monooxygenase)

The same reaction in each source database:
- MetaCyc RXN-13341: protodeoxyviolaceinate + dioxygen + NAD(P)H + H+ => protoviolaceinate + NAD(P)+ + H2O
- ModelSEED rxn40970: O2 + H+ + protodeoxyviolaceinate + NADH-P-OR-NOP = H2O + protoviolaceinate + NAD-P-OR-NOP
